Organism: Mus musculus
Source: MitoCarta3.0 (Rath et al. 2021, PMID:33174596)

Members (13):
- Rmdn3 (regulator of microtubule dynamics 3): (outer membrane)
- Vdac1 (voltage-dependent anion channel 1): (outer membrane)
- Pigbos1 (Pigb opposite strand 1): (outer membrane)
- Mfn1 (mitofusin 1): (outer membrane)
- Mfn2 (mitofusin 2): (outer membrane)
- Spire1 (spire type actin nucleation factor 1): (outer membrane)
- Fundc2 (FUN14 domain containing 2): (outer membrane)
- Stx17 (syntaxin 17): (outer membrane)
- Miga2 (mitoguardin 2): (outer membrane)
- Synj2bp (synaptojanin 2 binding protein): (outer membrane)
- Fkbp8 (FK506 binding protein 8): (outer membrane)
- Ahcyl1 (S-adenosylhomocysteine hydrolase-like 1): (outer membrane)
- Atad3a (ATPase family, AAA domain containing 3A): (inner membrane)

Mitochondrial pathway: Organelle contact sites
Parent terms: is a Mitochondrial dynamics and surveillance
